Curated chemical-gene interactions, Comparative Toxicogenomics Database
Organism: Canis lupus familiaris

The compound results in decreased expression of mRNA:
- A2M, AADACL3, AASS, ABCA4, ABCA6, ABCB11, ABCC1, ABCC4, ABCC5, ABCC6, ABCC9, ABCD2, ABHD14B, ABHD15, ABHD8, ABLIM1, ABLIM2, ABLIM3, ABTB1, ACACA, ACAD10, ACBD5, ACOD1, ACP6, ACRV1, ACSF2, ACSL1, ACSL5, ACSM3, ACTL6A, ADAM2, ADAM20, ADAMTS12, ADAMTSL5, ADAT1, ADCY2, ADCY5, ADGRF3, ADGRF5, ADGRL2, ADGRL3, ADH4, ADHFE1, ADIPOQ, ADIPOR2, ADPRS, ADRB2, AFAP1L2, AFF3, AFTPH, AGBL3, AGBL5, AGL, AGPAT2, AGRN, AGRP, AGT, AHCYL2, AHNAK, AHNAK2, AK1, AKAP1, AKAP3, AKAP5, ALAD, ALDH1A1, ALDH3A2, ALDH5A1, ALDH6A1, ALDH7A1, ALDH8A1, ALKBH2, ALOX15, ALOX15B, AMBP, AMDHD1, AMIGO2, AMMECR1, ANAPC13, ANK1, ANK3, ANKAR, ANKRA2, ANKRD13B, ANKRD24, ANKRD52, ANO3, ANXA9, AP3B2, APOA2, APOBEC3B, APOC3, APOD, AQP3, AQP7, AQP8, ARAP2, ARFGAP2, ARHGEF15, ARHGEF3, ARHGEF4, ARMC2, ARNT2, ARSA, ART5, ARV1, ASB14, ASB2, ASH1L, ASPA, ASTN2, ATG4B, ATG4D, ATG7, ATL1, ATL2, ATP2C2, ATP6V1C2, ATP6V1G2, ATP7B, ATP8A1, ATXN7, AUH, AVPR2, B3GALT4, B4GALNT2, BAZ2B, BCAM, BCAR3, BCHE, BCL2, BCL2L2, BDH1, BDH2, BLOC1S3, BMP4, BOD1L, BORCS5, BTN3A2, C1QTNF7, CA10, CA11, CA3, CA7, CAB39, CACHD1, CACNA2D3, CACNB1, CACNB2, CAPN14 (PMID 22323515)
- CASP7, CAST, CASTOR1, CATSPER2, CATSPERG, CAVIN4, CBR1, CBS, CCDC107, CCDC138, CCDC14, CCDC160, CCDC18, CCDC30, CCDC57, CCDC65, CCDC68, CCDC88C, CCL17, CCL20, CCL24, CCL3, CCNA1, CCNDBP1, CCR2, CD200, CD320, CD36, CD46, CD8B, CDAN1, CDC42BPG, CDC42EP3, CDH5, CDK19, CDNF, CDO1, CEP68, CES1, CES2, CFAP53, CHD6, CHD7, CHIA, CHL1, CHPT1, CHRM2, CHRNE, CIAO3, CIDEA, CIDEC, CIRBP, CISD1, CITED2, CKB, CLCN3, CLDN12, CLDN5, CLEC14A, CLEC4D, CLEC4F, CLIP1, CLIP4, CLK4, CLMN, CLSTN1, CLSTN3, CLTCL1, CMA1, CNKSR1, CNNM3, CNNM4, CNST, COL11A2, COL13A1, COL22A1, COL4A3, COL4A5, COMMD5, COPG2, COPS7B, CPEB3, CPNE7, CPNE8, CPQ, CPVL, CRLF1, CRTC2, CRYAB, CRYBG3, CTCF, CTDSPL, CTH, CTNNA1, CTR9, CUX2, CXXC4, CYP2A13, CYP4A37, CYYR1, D2HGDH, DACH1, DBNDD2, DCDC1, DDC, DDIT4, DDO, DDX59, DEF8, DENND1A, DENND1B, DENND2D, DGAT1, DGAT2, DGAT2L6, DGKQ, DHRS4, DHTKD1, DIDO1, DIS3L2, DKK2, DMD, DMKN, DMRT3, DNAAF11, DNAH2, DNAI1, DNAJB1, DNAJB5, DNASE1L3, DNM2, DNMBP, DOCK3, DOCK8, DOK2, DOK5, DPYD, DPYSL4, DQX1, DRC3, DTL, DTNA, DUSP10, DUSP23, DUSP9, DYRK1B, E2F3, EBF1, ECHS1, ECI1 (PMID 22323515)
- ECM2, ECSCR, EDAR, EDN1, EDN2, EDNRB, EEPD1, EFNA1, EFNB2, EGFL7, EGFL8, EGLN1, EGLN3, EIF2B5, EIF4E3, ELL3, ELMOD3, EMILIN1, EML2, EMP2, ENPP2, ENTPD2, EPAS1, EPB41, EPHX2, EPHX3, EPN2, EPS15L1, ERAP2, ERBB4, ERLIN2, ERRFI1, ESAM, ESYT3, ETFA, ETNPPL, ETV4, EXOC3L2, EXOC6, EXPH5, EYA3, EZH1, F11R, FA2H, FABP5, FAH, FAHD2A, FAIM, FASTK, FBF1, FBXL13, FBXL15, FBXO32, FBXO7, FCMR, FEZ1, FFAR4, FGD4, FGF1, FGF9, FGL1, FHL5, FIBP, FKRP, FLI1, FMO2, FMO3, FN3K, FOXA2, FOXI1, FOXN4, FOXO1, FPR2, FREM1, FRMD4A, FRY, FSD2, FST, FXYD6, FYCO1, FZD7, G6PC1, GALC, GALK2, GALNT15, GALNT18, GAMT, GATA1, GATAD1, GATB, GATM, GBA2, GBE1, GCHFR, GCM1, GDF3, GDF9, GGT6, GHR, GKAP1, GKN2, GLB1L, GLI1, GLT6D1, GLYCTK, GM2A, GMPS, GNAI1, GNG3, GOSR1, GPAT3, GPATCH2, GPC3, GPD1, GPIHBP1, GPM6A, GPM6B, GPR137, GPR55, GPRASP1, GPRC5C, GPS1, GPT, GPX3, GRB14, GRIA3, GRIA4, GRIP1, GRM5, GSG1, GSTM4, GSTT1, GTDC1, GTF3C2, GUCY1A2, HAGHL, HAP1, HECA, HECTD3, HEPACAM2, HES6, HEY1, HGD, HGFAC, HIBADH, HIBCH, HIF3A, HIGD1A, HMCN2, HMG20A (PMID 22323515)
- HMGCS1, HOGA1, HOXA6, HPN, HRH1, HS3ST1, HSD17B13, HSPA1L, HSPB1, HUWE1, HYI, HYKK, ICA1, ICAM4, IDE, IDH1, IGF1R, IGF2, IGFBP2, IGFBP6, IGSF5, IKZF2, IL17RB, IL1RAP, ILDR2, ILVBL, INPP1, INPP5K, IRAG2, IRAK1BP1, IRAK3, IRF2, ISX, ITGA2, ITGA6, ITGA7, ITGB4, ITGB8, ITIH3, ITIH5, IYD, JADE1, JAG1, JARID2, KANK3, KATNAL1, KBTBD7, KCNAB2, KCNB1, KCNE2, KCNH1, KCNH3, KCNJ12, KCNJ13, KCNJ3, KCNJ4, KCNK16, KCNQ1, KCNQ5, KCNS3, KDM4B, KEL, KGD4, KIF12, KIF1B, KIF1C, KIF24, KIF5A, KIFC1, KITLG, KLB, KLF7, KLHDC1, KLHDC3, KLHDC9, KLHL2, KLHL29, KLKB1, KLRD1, KMT5B, KPNB1, KRT10, KRT7, KRT76, KRTCAP3, KYAT1, LAMB1, LAMB2, LASP1, LBX2, LCLAT1, LCN2, LCN6, LCN8, LDOC1, LEAP2, LECT2, LEMD3, LENG8, LGALS12, LGALS4, LGI1, LHX3, LHX6, LIAS, LIF, LIFR, LIPE, LMBR1L, LMO3, LONP2, LPIN1, LRGUK, LRRC1, LRRC36, LRRC3B, LRRK1, LRRK2, LRRN1, LRRTM1, LTBP4, LY6H, MACO1, MAGI3, MAL, MAOB, MAP2, MAP2K6, MAP3K1, MAP3K6, MAPK10, MAPK8IP2, MAPKAPK5, MAPRE3, MAPT, MAT2A, MATN4, MBP, MBTD1, MCAM, MCF2L, MCOLN2, MDH1, ME1, MED8, MEF2A, MGLL, MGMT, MGST1, MGST2 (PMID 22323515)
- MICU3, MID1IP1, MKNK1, MLC1, MLXIPL, MMP28, MMRN2, MMUT, MOB3B, MOCOS, MOCS1, MORN4, MOV10L1, MPC1, MPP3, MPPE1, MPRIP, MRM1, MRPS30, MRTFB, MST1R, MT3, MTARC1, MTF2, MTG2, MTMR14, MTMR4, MTMR9, MTPAP, MUC20, MYCT1, MYF5, MYLK, MYLK3, MYO3A, MYO5B, MYOC, MYPN, NAA11, NAALADL2, NAPRT, NCAM1, NCEH1, NCOA2, NCOA5, NCSTN, NDEL1, NDRG1, NDRG2, NDST4, NDUFAB1, NEIL2, NEK11, NELL2, NEU3, NFASC, NFE2L3, NFIA, NGEF, NHERF2, NIPSNAP1, NKX2-5, NLRP9, NNAT, NOL10, NOL3, NOS2, NOSTRIN, NOXO1, NPHP1, NPR1, NPR3, NPY1R, NR1H3, NR2F2, NR2F6, NRXN1, NT5C1B, NT5C3, NTNG1, NTRK2, NTRK3, NUB1, NUDT4, NUP93, NXPH1, NXPH2, OAS3, OASL, ODAD2, ODAD4, OGT, OLFML2B, OMD, OR11J6, OR1F15, OR1S1, OR2C3, OR2T1, OR51F2, OR51I2, OR6C74, OR6M2B, OR7A58, OR8B1L, OR8C7, OR8S11, OR9K2C, OR9Q3, ORC3, OSBPL1A, OXCT1, OXER1, OXTR, P2RX6, PA2G4, PACS1, PAG1, PAIP1, PAIP2B, PAK6, PALLD, PALMD, PAM16, PAMR1, PAPLN, PAQR3, PARP2, PATJ, PCBD1, PCDH1, PCGF5, PCK1, PCP4, PCSK1, PDCD1, PDCD4, PDE3B, PDE4DIP, PDE5A, PDE6B, PDE8B, PDHX, PDLIM4, PDPK1, PDZK1IP1, PEBP4, PENK, PEX11A, PEX6 (PMID 22323515)
- PEX7, PFKFB1, PGM5, PHACTR3, PHF2, PHF21A, PHLDB2, PHYHD1, PHYHIPL, PI3, PIK3AP1, PIK3IP1, PIP4P2, PKDREJ, PKLR, PKN2, PLA2G12B, PLA2G6, PLAAT3, PLCB4, PLCXD2, PLEK2, PLEKHH1, PLEKHH2, PLIN1, PLIN4, PLK2, PLPP3, PLXNA2, PLXNB3, PMM1, PMP22, PMS2, PNMA8A, PNPLA2, POU2F1, PPARA, PPARG, PPARGC1A, PPIP5K1, PPL, PPP1R12A, PPP1R12B, PPP1R13B, PPP1R13L, PPP1R15A, PPP1R1B, PPP1R3C, PPP2R5A, PRAM1, PRKAB1, PRKCH, PRKCZ, PRLH, PRLR, PRPF40B, PRPH, PRRG2, PRSS16, PRSS57, PSD, PSMC6, PTCH1, PTCH2, PTGDS, PTGER3, PTGES2, PTPN14, PTPN9, PTPRK, PTPRR, PTPRT, PTX4, PYGL, R3HCC1, R3HDM2, RAB11FIP2, RAB26, RAB30, RAB37, RAB3IP, RAD51D, RAD52, RALBP1, RALGPS2, RAPGEF1, RARB, RASD1, RASGRF2, RBFOX2, RBL1, RBP7, RBPMS, RBPMS2, RDH13, RDH16, RDH8, RECQL, RELN, REPIN1, RERE, RFX7, RGN, RGS5, RHBDL1, RHBG, RHOXF2, RNASE4, RND2, RNF141, RORB, RPH3AL, RPL22, RRAGB, RSAD2, RSPH10B, RTL6, RTP1, S100A4, S100B, SAFB2, SARDH, SAT2, SCARB1, SCARF1, SCCPDH, SCD, SCG5, SCIN, SCN9A, SCNN1D, SCUBE3, SEL1L3, SELENOP, SEM1, SEMA6D, SERAC1, SERINC4, SERPINB5, SERPINI1, SERTAD1, SESN1, SESN2, SETBP1, SEZ6L, SFI1, SGCA, SGCG, SGF29, SGIP1 (PMID 22323515)
- SGK3, SH2B1, SH3BGRL2, SHC4, SHROOM3, SIAH3, SLC10A6, SLC13A4, SLC13A5, SLC19A3, SLC22A1, SLC22A2, SLC22A23, SLC22A3, SLC22A4, SLC23A3, SLC25A13, SLC25A26, SLC25A30, SLC25A34, SLC25A45, SLC26A8, SLC29A1, SLC2A3, SLC30A10, SLC36A2, SLC38A7, SLC39A8, SLC3A1, SLC43A3, SLC45A3, SLC47A1, SLC4A11, SLC5A10, SLC5A2, SLC6A20, SLC7A2, SLC7A6OS, SLC9A8, SLITRK1, SLITRK6, SLTM, SMIM10L2A, SMOX, SMS, SMYD2, SNTB1, SNX11, SON, SORL1, SORT1, SOX5, SPATA19, SPOPL, SPRED1, SRCAP, SRL, SSBP2, SSBP3, STARD8, STBD1, STK40, STMN3, STOX2, STRBP, STX10, SULT1A1, SUN1, SUPT6H, SVIL, SVIP, SYCP2, SYNE2, SYT14, TAB1, TACC2, TACR3, TAF3, TAS1R1, TBC1D20, TBC1D4, TBC1D9, TCEA3, TCP11L2, TDP1, TDRD3, TECR, TECTA, TEF, TENM2, TENM4, TERF2IP, TESC, TET2, TFCP2L1, TFEB, TFPT, THOC5, THRA, THRB, TIA1, TIMP3, TINAGL1, TKFC, TLE1, TLR9, TM6SF2, TMEM108, TMEM135, TMEM140, TMEM179B, TMEM182, TMEM208, TMEM215, TMEM35A, TMEM54, TMEM61, TMEM62, TNFRSF11B, TNFRSF21, TNIK, TNK1, TNK2, TOM1L1, TOM1L2, TPM3, TPRG1, TRAPPC3L, TRARG1, TRIB3, TRIM13, TRIM38, TRIM46, TRIM50, TRIM58, TRPV1, TSC22D3, TSHZ3, TSKS, TSNARE1, TSPAN13, TSPAN14, TSSK4, TTC9B, TTLL13, TTLL5, TTN, TTPA, TUBA4A, TUBA8 (PMID 22323515)
- TUBG2, TULP2, TUT4, TWNK, TXNIP, TXNL4B, UBASH3A, UBXN10, UCMA, UEVLD, UNC80, UPB1, USHBP1, USP20, USP21, USP25, USP37, VAMP2, VIT, VPS24, VSX1, VWA3B, VWC2L, VWDE, WASF1, WASL, WBP1, WDR88, WFDC2, WIF1, WNT11, WWP2, XDH, XKRX, YJU2B, YPEL4, ZAP70, ZBTB16, ZCCHC2, ZCCHC9, ZDHHC15, ZFP106, ZFP3, ZHX1, ZKSCAN5, ZMAT1, ZMAT4, ZNF181, ZNF184, ZNF205, ZNF215, ZNF317, ZNF382, ZNF395, ZNF470, ZNF474, ZNF541, ZNF550, ZNF576, ZNF583, ZNF606, ZNF616, ZNF638, ZNF653, ZNF678, ZNF684, ZNF704, ZNF800, ZNF879, ZRANB1, ZSCAN29, ZYG11A (PMID 22323515)

The compound results in increased expression of mRNA:
- ABCA8, ABCD4, ABHD12, ABI3BP, ACAN, ACBD3, ACOX2, ACP2, ACP5, ACR, ACSL4, ADAMTS14, ADAMTS2, ADAMTS4, ADAMTS5, ADGRB2, ADGRV1, ADPGK, ADSS2, AFAP1, AGER, AGFG1, AGXT, AIF1, AIFM3, AKT1, AKT3, ALDH16A1, ALDH18A1, ALDH1L2, ALG12, ALG5, ALKBH3, AMDHD2, AMPD2, ANGPTL2, ANGPTL4, ANKFY1, ANKRD28, ANKRD33B, ANKRD52, ANLN, ANPEP, ANXA6, AOC1, APRT, AQP9, ARF4, ARFGAP3, ARG2, ARHGAP11A, ARL6IP5, ARMC6, ARMCX3, ARR3, ARSI, ARSJ, ARSL, ASB18, ASB9, ASIC2, ASNS, ASPM, ASPN, ASRGL1, ATAD2, ATF6, ATP2C2, ATP6V0D2, ATP6V1B2, ATP8B2, AURKA, AVEN, AVIL, B4GALT1, B4GALT2, B4GALT7, B9D2, BAG1, BAK1, BAP1, BATF, BCAT1, BCL2A1, BGN, BIRC5, BMP1, BPI, BPNT2, BRD2, BRPF3, BUB1B, C1GALT1, C1QB, C1QC, C1QTNF2, C1QTNF3, C1R, C1S, C3, C5AR1, C6, CA12, CABYR, CAD, CADM1, CADPS2, CALM1, CALM3, CALU, CAMKV, CAPG, CAPN9, CARS1, CASP10, CASP3, CATSPERB, CATSPERG, CBX5, CCBE1, CCDC33, CCDC6, CCDC74B, CCDC8, CCL2, CCL7, CCNA2, CCNB2, CCNF, CCNI, CCR1, CCR4, CD163, CD164, CD180, CD2AP, CD48, CD63, CD68, CD80, CD84, CD86, CD8A, CDA, CDC20, CDC20B, CDC42EP5, CDC42SE2, CDC7, CDCA2 (PMID 22323515)
- CDCA3, CDCA7L, CDH11, CDH17, CDK1, CDK16, CDK2, CDK4, CDKN2C, CDKN3, CDR2, CENPF, CENPH, CENPK, CENPL, CENPT, CENPU, CENPV, CEP152, CEP41, CERCAM, CFB, CGREF1, CHAF1B, CHD1L, CHPF2, CHRNA3, CHRNA9, CHST10, CHST14, CHST2, CHST4, CHSY1, CHSY3, CKAP2, CKAP2L, CKAP4, CLCN1, CLDN2, CLEC11A, CLEC12A, CLEC2L, CLIC2, CLIC4, CLIP2, CLN5, CLU, CNNM4, COL12A1, COL14A1, COL16A1, COL1A1, COL1A2, COL3A1, COL5A1, COL5A2, COL6A1, COL6A3, COL8A1, COLGALT1, COMMD10, COMP, COPA, COPB1, COPB2, COPG1, COPZ2, CPXM1, CPZ, CRABP2, CREB3L3, CREBL2, CRYBA4, CRYGN, CSGALNACT2, CSPG5, CSTB, CSTF2, CTNND2, CTSB, CTSK, CTSS, CXCL16, CYBB, CYLD, CYP2E1, DAB2, DAP, DBF4, DBH, DCHS1, DCK, DCLK1, DCTPP1, DDHD1, DDX51, DEGS1, DEPDC1, DGKI, DHRS9, DIAPH3, DIO3, DISP1, DKK1, DKK3, DLA-DRA, DLGAP5, DNAJB13, DNAJC16, DNAJC18, DNAJC25, DNAJC3, DNASE2, DNMT3L, DPP4, DPT, DPY19L1, DPYSL3, DRAM1, DSEL, DUT, ECT2, EDEM1, EDIL3, EEA1, EFEMP2, EFS, EGLN2, EMILIN1, EML1, EML6, ENO1, ENTPD7, ENY2, EPB41L2, EPB41L3, EPHA3, EPHB3, ERGIC2, ERO1A, ERP29, ERP44, ESPL1, ETNK1, ETV1, F13B, FABP3, FANCD2, FANCM, FANK1 (PMID 22323515)
- FAP, FAR1, FARP1, FAT4, FBH1, FBXL18, FBXO5, FCER1G, FCGR1A, FCGR3A, FEN1, FES, FETUB, FKBP10, FKBP11, FKBP14, FKBP5, FKBP7, FLVCR1, FMOD, FN1, FNDC3B, FNDC4, FOLR2, FOXF1, FOXI2, FOXM1, FOXRED1, FSCN1, FZD2, GALNT1, GALNT9, GAP43, GARS1, GAS6, GBA1, GDF10, GDPD2, GFPT1, GFPT2, GH1, GIMAP5, GK, GLIPR1, GLIPR2, GLIS3, GLT1D1, GLT8D1, GLYR1, GNB5, GNL1, GNPDA1, GNPNAT1, GNRH1, GOLM1, GOLM2, GOLT1B, GORASP2, GPNMB, GPR180, GPR65, GPR83, GPRC5A, GPX7, GRB2, GTSE1, GXYLT1, GXYLT2, HASPIN, HDLBP, HEXA, HIF1A, HIGD1B, HK1, HLA-DMA, HLA-DQA1, HLA-DQB1, HLA-DRB1, HS3ST5, HSD11B1, HSP90B1, HSPA13, HSPA4, HTRA1, HYAL1, HYAL3, HYAL4, HYOU1, ICAM1, ICOS, IDH2, IER3IP1, IER5L, IFNAR1, IFT22, IGFBP4, IGSF10, IL13RA1, IL13RA2, IL1RN, IMPDH1, INCENP, INPPL1, IQCF1, ITGA4, ITGA5, ITGA9, ITGAL, ITGB2, ITGB5, ITGBL1, JPT1, KASH5, KBTBD12, KCNE4, KCNT1, KDELR2, KDELR3, KHDRBS1, KIF11, KIF15, KIF23, KIF4A, KIF5C, KIFC1, KLHL32, KLK4, KLRG1, KMO, KNL1, LAIR1, LAPTM5, LAT2, LCP1, LGALS3BP, LGALS8, LGMN, LILRB2, LIM2, LIN7A, LIPT2, LIX1L, LMAN1, LMF2, LOX, LOXL2, LOXL3, LRFN2, LRRC25, LRRC4 (PMID 22323515)
- LSM7, LTBP3, LUM, LY96, LYN, LYPD2, LYZ, MAD2L1, MAGED1, MAGED2, MAN1A1, MANF, MAP1A, MAP1B, MAP1LC3C, MAP2K1, MAP4K4, MAPK1, MAPK9, MARCO, MATK, MCM3, MCM4, MCM6, MCUB, MDGA1, MED28, METTL1, MFAP4, MFSD1, MGAT1, MGAT2, MIA3, MICAL2, MIF4GD, MMP1, MMP13, MMP14, MMP19, MMP2, MMP21, MMP23B, MMP27, MMP3, MMP9, MND1, MNDA, MOGS, MORF4L2, MOXD1, MPEG1, MRAP2, MRAS, MRPL17, MRPS34, MS4A14, MS4A7, MSR1, MTHFD2, MVK, MXRA5, MXRA8, MYBL2, MYH10, MYO1D, MYO1E, MYO5A, MYOF, NAA30, NAA38, NAA40, NAA80, NABP2, NAGA, NANOS2, NAP1L1, NAV1, NAV3, NBEAL1, NCAPG, NCAPG2, NCAPH, NCBP2, NCF2, NCF4, NCKAP1L, NCS1, NDC80, NDUFAF2, NEBL, NEIL3, NETO1, NFIC, NHEJ1, NICN1, NID2, NLRP1, NMBR, NME1-NME2, NMNAT1, NNMT, NNT, NOD1, NONO, NPEPPS, NPL, NR2F1, NRG1, NRK, NSD2, NTMT1, NUCB2, NUDT16, NUF2, NUSAP1, NYNRIN, OAF, OCA2, ODF2L, OLFML2B, OLFML3, OR52E2, OR52J3, ORC6, OSBPL6, OSMR, OSR1, OSTC, OSTN, OTUD5, P2RX4, P3H1, P3H3, P4HA1, P4HA2, P4HA3, P4HB, PALS2, PAPSS2, PARP8, PARVG, PATL2, PBK, PBX1, PCCB, PCDHGC3, PCK2, PCOLCE, PCSK5, PDGFRL (PMID 22323515)
- PDIA3, PDIA4, PDIA5, PDIA6, PDLIM7, PDPN, PDXK, PFKP, PGAM1, PGRMC1, PHF7, PHTF2, PI16, PIAS4, PIK3CD, PILRA, PKDCC, PLA2G7, PLAU, PLAUR, PLCL2, PLEKHF1, PLEKHO1, PLIN2, PLK1, PLK4, PLOD1, PLOD2, PLOD3, PLXDC2, PMEPA1, PNKP, PODXL, POFUT1, POLR3A, POMP, POP4, POP7, POSTN, POU2AF1, PPIB, PPIC, PPP1R14B, PPP1R15A, PPRC1, PPT1, PRAF2, PRC1, PRDM10, PRDX4, PRDX6, PRG3, PRKCSH, PRMT8, PRRC1, PRRX1, PRSS35, PSAP, PSMC3IP, PTGFR, PTK7, PTPRG, PTTG1, PXYLP1, PYCR1, RAB11FIP1, RAB13, RAB20, RAB31, RAB3IL1, RABL6, RACGAP1, RAD51, RAP2A, RARRES2, RASSF1, RASSF8, RBM28, RBM4, RBP4, RCAN1, RCN3, RENBP, REPS2, RER1, RGS10, RGS19, RGS20, RHOQ, RNASEH2C, ROR2, ROS1, RPA3, RPL36AL, RPN1, RPN2, RPS27, RPS6KA2, RRBP1, RRM2, RSAD1, RUFY1, RUNX2, S100P, SAA1, SACS, SAE1, SAR1A, SCAMP5, SCG3, SCLT1, SCPEP1, SDF2L1, SEC13, SEC22B, SEC23A, SEC23B, SEC24D, SEC61A1, SEC61B, SELENOM, SELPLG, SEMA5A, SERP2, SERPINB6, SERPINE1, SERPINE2, SERPINF1, SERPING1, SERPINH1, SETD5, SFRP2, SFRP5, SGCD, SGO1, SGO2, SH3PXD2B, SHC1, SHCBP1, SHISA5, SHMT2, SHQ1, SIGLEC10, SIGMAR1, SIVA1, SLC17A9, SLC22A16, SLC22A17, SLC26A6, SLC2A5 (PMID 22323515)
- SLC30A3, SLC30A5, SLC35A2, SLC35B1, SLC35B2, SLC35G2, SLC38A5, SLC38A6, SLC39A12, SLC39A13, SLC39A14, SLC39A7, SLC41A2, SLC44A3, SLC46A2, SLC52A2, SLC6A12, SLC9A6, SLC9B1, SMC1A, SMC4, SMG6, SMPDL3A, SMTN, SMYD5, SNAI2, SNAPC2, SNCAIP, SNED1, SNRPA1, SNX10, SNX8, SPACA3, SPAG5, SPARC, SPATA17, SPC24, SPC25, SPDL1, SPHKAP, SPI1, SPP1, SPP2, SREBF2, SRPRA, SRPRB, SRPX, SRPX2, SSR1, SSR3, ST3GAL4, STAMBPL1, STARD3, STARD9, STAT3, STIL, STK38L, STMN1, STT3A, STX11, STX2, STYX, SURF4, SURF6, SUV39H2, SYNDIG1, SYPL1, TAF15, TAFAZZIN, TAGLN2, TAOK2, TAX1BP3, TBC1D10A, TBC1D8B, TBXAS1, TCF25, TCIRG1, TCN2, TCTN2, TEAD4, TF, TFG, TGFB2, TGFB3, TGFBI, TGFBR2, TGM2, TGM7, THBS2, THY1, TIMP1, TIMP2, TK1, TLCD2, TLK1, TLR2, TM4SF19, TM4SF20, TM9SF4, TMC5, TMEM100, TMEM134, TMEM160, TMEM161A, TMEM165, TMEM167A, TMEM176A, TMEM214, TMEM39A, TMEM63C, TMEM82, TMEM92, TMEM97, TMTC4, TNFAIP6, TNFRSF14, TNFSF11, TNN, TNS1, TOP2A, TPBG, TPM4, TRAM1, TREM2, TREML1, TRIM56, TRIP13, TROAP, TRPA1, TSPAN5, TTC23L, TTC3, TTK, TTYH2, TUBA1C, TUBB, TUFM, TWIST2, TXLNG, TYROBP, UAP1, UBA1, UBE2S, UBE2T, UBE2V1, UBFD1, UCP2, UGDH, UGGT2, UGP2 (PMID 22323515)
- UPK2, UPP1, USP19, VASH2, VCAM1, VCAN, VEZT, VKORC1, VMP1, VPS37A, VSIG4, WASHC3, WFS1, WT1, XIRP2, YIF1A, YIPF2, YKT6, YWHAG, ZAR1L, ZCCHC7, ZFAND2A, ZMAT5, ZMYND8, ZNF280C, ZNF428, ZNF804B, ZPLD1, ZWINT (PMID 22323515)

The compound results in increased expression of protein:
- ACTA2, FN1, MKI67 (PMID 19801504)
- TGFB1 (PMID 22323515)

The compound results in decreased activity of protein:
- MMP1, MMP2, MMP3, MMP9 (PMID 22323515)

Compound: AZM551248 (MeSH C547126)
